a 12-methyltridecanoyl-[acp] (cpd48418) in ModelSEED biochemistry

formula C28H52N3O9PR2S, charge 0; SMILES *[NH2+][C@@H](COP(=O)([O-])OCC(C)(C)[C@@H](O)C(=O)NCCC(=O)NCCSC(=O)CCCCCCCCCCC(C)C)C(*)=O

Synonyms: a 12-methyltridecanoyl-[acyl-carrier protein]

MetaCyc 12-methyltridecanoyl-ACPs

Consumed in:
- Malonyl-acyl-carrierprotein- + a 12-methyltridecanoyl-[acp] <=> CO2 + ACP + a 14-methyl-3-oxopentadecanoyl-[acp] (rxn57450)
- NAD + a 12-methyltridecanoyl-[acp] <=> NADH + H+ + a (2E)-12-methyltridec-2-enoyl-[acp] (rxn57780)
- NADP + a 12-methyltridecanoyl-[acp] <=> NADPH + H+ + a (2E)-12-methyltridec-2-enoyl-[acp] (rxn58067)
- H2O + a 12-methyltridecanoyl-[acp] <=> H+ + ACP + 12-methyltridecanoate (rxn58237)